Relations between molecules in a Homo sapiens pathway from INOH.
The pairs below are inferred automatically from reactions and complexes. Any citations are for those, not for the pair itself. Where INOH names a whole class, such as kinases, every member is listed, tested or not.

- Found in complexes with one another: ADORA1, GNAI1, GNB3, GNGT2 [PMID 14734786, 25733868].
- Found in complexes with one another: ADORA2A, GNAI2, GNB5, GNGT2 [PMID 14734786].
- Found in complexes with one another: ADORA2B, GNAI1, GNB3, GNGT2 [PMID 14734786].
- Found in complexes with one another: AGTR1, GNAI1, GNB3, GNGT2 [PMID 14734786].
- Found in complexes with one another: AGTR2, GNAI1, GNB3, GNGT2 [PMID 14734786].
- Found in complexes with one another: CXCR1, GNAI1, GNB3, GNGT2 [PMID 14734786].
- Found in complexes with one another: CXCR2, GNAI1, GNB3, GNGT2 [PMID 14734786].
- Found in complexes with one another: DRD1, GNAI1, GNB3, GNGT2 [PMID 14734786].
- Found in complexes with one another: DRD2, GNAI1, GNB3, GNGT2 [PMID 14734786].
- Found in complexes with one another: DRD3, GNAI1, GNB3, GNGT2 [PMID 14734786].
- Found in complexes with one another: DRD4, GNAI1, GNB3, GNGT2 [PMID 14734786].
- Found in complexes with one another: DRD5, GNAI1, GNB3, GNGT2 [PMID 14734786].
- Found in complexes with one another: FZD1, GNAI1, GNB3, GNGT2 [PMID 14734786].
- Found in complexes with one another: FZD10, GNAI1, GNB3, GNGT2 [PMID 14734786].
- Found in complexes with one another: FZD2, GNAI1, GNB3, GNGT2 [PMID 14734786].
- Found in complexes with one another: FZD3, GNAI1, GNB3, GNGT2 [PMID 14734786].
- Found in complexes with one another: FZD4, GNAI1, GNB3, GNGT2 [PMID 14734786].
- Found in complexes with one another: FZD5, GNAI1, GNB3, GNGT2 [PMID 14734786].
- Found in complexes with one another: FZD6, GNAI1, GNB3, GNGT2 [PMID 14734786].
- Found in complexes with one another: FZD7, GNAI1, GNB3, GNGT2 [PMID 14734786].
- Found in complexes with one another: FZD8, GNAI1, GNB3, GNGT2 [PMID 14734786].
- Found in complexes with one another: FZD9, GNAI1, GNB3, GNGT2 [PMID 14734786].
- Found in complexes with one another: GNAI1, GNB3, GNGT2, GRM1 [PMID 11672421, 14734786].
- Found in complexes with one another: GNAI1, GNB3, GNGT2, GRM2 [PMID 14734786].
- Found in complexes with one another: GNAI1, GNB3, GNGT2, GRM3 [PMID 14734786].
- Found in complexes with one another: GNAI1, GNB3, GNGT2, GRM4 [PMID 14734786].
- Found in complexes with one another: GNAI1, GNB3, GNGT2, GRM5 [PMID 11672421, 14734786].
- Found in complexes with one another: GNAI1, GNB3, GNGT2, GRM6 [PMID 14734786].
- Found in complexes with one another: GNAI1, GNB3, GNGT2, GRM7 [PMID 14734786].
- Found in complexes with one another: GNAI1, GNB3, GNGT2, GRM8 [PMID 14734786].
- Found in complexes with one another: GNAI1, GNB3, GNGT2, SMO [PMID 14734786].
- Found in complexes with one another: ADORA2A, GNAI1, GNB5 [PMID 14734786, 25733868].
- Found in complexes with one another: ADORA1, GNAI2, GNB3 [PMID 14734786].
- Found in complexes with one another: ADORA2B, GNAI2, GNB5 [PMID 14734786].
- Found in complexes with one another: AGTR1, GNAI2, GNB5 [PMID 14734786].
- Found in complexes with one another: AGTR2, GNAI2, GNB5 [PMID 14734786].
- Found in complexes with one another: CXCR1, GNAI2, GNB5 [PMID 14734786].
- Found in complexes with one another: CXCR2, GNAI2, GNB5 [PMID 14734786].
- Found in complexes with one another: DRD1, GNAI2, GNB5 [PMID 14734786].
- Found in complexes with one another: DRD2, GNAI2, GNB5 [PMID 14734786].
- Found in complexes with one another: DRD3, GNAI2, GNB5 [PMID 14734786].
- Found in complexes with one another: DRD4, GNAI2, GNB5 [PMID 14734786].
- Found in complexes with one another: DRD5, GNAI2, GNB5 [PMID 14734786].
- Found in complexes with one another: FZD1, GNAI2, GNB5 [PMID 14734786].
- Found in complexes with one another: FZD10, GNAI2, GNB5 [PMID 14734786].
- Found in complexes with one another: FZD2, GNAI2, GNB5 [PMID 14734786].
- Found in complexes with one another: FZD3, GNAI2, GNB5 [PMID 14734786].
- Found in complexes with one another: FZD4, GNAI2, GNB5 [PMID 14734786].
- Found in complexes with one another: FZD5, GNAI2, GNB5 [PMID 14734786].
- Found in complexes with one another: FZD6, GNAI2, GNB5 [PMID 14734786].
- Found in complexes with one another: FZD7, GNAI2, GNB5 [PMID 14734786].
- Found in complexes with one another: FZD8, GNAI2, GNB5 [PMID 14734786].
- Found in complexes with one another: FZD9, GNAI2, GNB5 [PMID 14734786].
- Found in complexes with one another: GNAI2, GNB5, GRM1 [PMID 11672421, 14734786].
- Found in complexes with one another: GNAI2, GNB5, GRM2 [PMID 14734786].
- Found in complexes with one another: GNAI2, GNB5, GRM3 [PMID 14734786].
- Found in complexes with one another: GNAI2, GNB5, GRM4 [PMID 14734786].
- Found in complexes with one another: GNAI2, GNB5, GRM5 [PMID 11672421, 14734786].
- Found in complexes with one another: GNAI2, GNB5, GRM6 [PMID 14734786].
- Found in complexes with one another: GNAI2, GNB5, GRM7 [PMID 14734786].
- Found in complexes with one another: GNAI2, GNB5, GRM8 [PMID 14734786].
- Found in complexes with one another: GNAI2, GNB5, SMO [PMID 14734786].
- Found in complexes with one another: ADORA2A, GNB3 [PMID 14734786].
- Found in complexes with one another: ADORA1, GNB5 [PMID 14734786].

Genes (36): ADORA1, ADORA2A, ADORA2B, AGTR1, AGTR2, CXCR1, CXCR2, DRD1, DRD2, DRD3, DRD4, DRD5, FZD1, FZD10, FZD2, FZD3, FZD4, FZD5, FZD6, FZD7, FZD8, FZD9, GNAI1, GNAI2, GNB3, GNB5, GNGT2, GRM1, GRM2, GRM3, GRM4, GRM5, GRM6, GRM7, GRM8, SMO

Pathway: G alpha i GDP-GTP exchange signaling ( GPCR signaling (pertussis toxin) )